Organism: Serratia proteamaculans (strain 568)

Member: Galactokinase, gene galK (Spro_1291), UniProt A8GBA5, EC 2.7.1.6
  alpha-D-galactose + ATP = alpha-D-galactose 1-phosphate + ADP + H(+) [RHEA:13553]
  Location: Cytoplasm
  Evidence for the pathway: by sequence model

Pathway: galactose metabolism (carbohydrate metabolism) in Serratia proteamaculans (strain 568).
